Plet1 (MGI:MGI:1923759)
Organism: Mus musculus
Type: Gene Ontology causal activity model

Other statements:
- Plet1 (located in external side of plasma membrane) [direct assay: PMID 22072979]